MNXR111375: reaction in the MetaNetX namespace

Reaction: (22R,23R)-22,23-Dihydroxy-campest-4-en-3-one = 3-Dehydro-6-deoxoteasterone
Not balanced or not checked.

The same reaction in each source database:
- KEGG R07790: (22R,23R)-22,23-Dihydroxy-campest-4-en-3-one <=> 3-Dehydro-6-deoxoteasterone
